Organism: Homo sapiens
Source: UniProt family, family

Members (5):
- HMGB1, HMGB1P1, HMGB2, HMGB3, HMGB4

Category: HMGB